HACD1 (Homo sapiens): relations recorded in Comparative Toxicogenomics Database
This database curates links between chemicals and genes. Its gene-to-gene pairs are inferred by rule, often only because both genes are linked to the same chemical, so the cited papers may not show a direct effect.

HACD1 has its expression controlled by NOG [PMID 27188386].
HACD1 is affected by 17beta-estradiol [PMID 20660070]; 2,3,7,8-tetrachlorodibenzodioxine [PMID 19684285]; 2-methylcholine [PMID 21179406]; aflatoxin B1 [PMID 27153756]; all-trans-retinoic acid [PMID 33167477]; atrazine [PMID 22378314, 25929836]; carbamazepine [PMID 25979313]; cobalt dichloride [PMID 19376846]; cyclosporin A [PMID 20106945, 27989131]; dexamethasone [PMID 25047013]; diazinon [PMID 22964155]; dorsomorphin [PMID 27188386]; doxorubicin [PMID 29803840]; entinostat [PMID 26272509, 27188386]; mercury dibromide [PMID 26272509, 27188386]; methylmercury chloride [PMID 23179753, 26272509, 27188386]; p-chloromercuribenzoic acid [PMID 26272509, 27188386]; panobinostat [PMID 26272509, 27188386]; phenylmercury acetate [PMID 26272509, 27188386]; potassium chromate [PMID 22714537]; progesterone [PMID 20660070]; temozolomide [PMID 31758290]; trichostatin A [PMID 24935251, 26272509, 27188386]; triclosan [PMID 30510588]; urethane [PMID 28818685].
HACD1 is affected by valproic acid [PMID 15901671, 23179753, 24383497, 24935251, 26272509, 27188386 and 2 more]; vorinostat [PMID 26272509, 27188386].